Relations of Homo sapiens SLC5A3 in HumanCyc, through Pathway Commons
These relations were computed from reaction records, so a cited paper may support only one of the underlying steps.

SLC5A3 catalyses a step that follows the step catalysed by ATP1A1 [PMID 1372904, 1415574, 2430951, 2477373, 2490366, 2559024 and 30 more]; ATP1A2 [PMID 1372904, 1415574, 2430951, 2477373, 2490366, 2559024 and 30 more]; ATP1A3 [PMID 1372904, 1415574, 2430951, 2477373, 2490366, 2559024 and 30 more]; ATP1A4 [PMID 1372904, 1415574, 2430951, 2477373, 2490366, 2559024 and 30 more]; ATP1B1 [PMID 1372904, 1415574, 2430951, 2477373, 2490366, 2559024 and 30 more]; ATP1B2 [PMID 1372904, 1415574, 2430951, 2477373, 2490366, 2559024 and 30 more]; ATP1B3 [PMID 1372904, 1415574, 2430951, 2477373, 2490366, 2559024 and 30 more]; FXYD2 [PMID 2430951, 2477373, 2559024, 2838329, 7537337, 7789985 and 9 more]; NKAIN1; NKAIN2; NKAIN3; NKAIN4; SLC24A2 [PMID 1372904, 1415574, 2490366, 7537337, 7789985, 8063771 and 20 more]; SLC24A3 [PMID 1372904, 1415574, 2490366, 7537337, 7789985, 8063771 and 20 more]; SLC24A4; SLC24A5; SLC8A1; SLC8A2 [PMID 1372904, 1415574, 2484986, 2490366, 7537337, 7789985 and 16 more].
SLC5A3 catalyses a step that precedes the step catalysed by ATP1A1 [PMID 1372904, 1415574, 2430951, 2477373, 2490366, 2559024 and 30 more]; ATP1A2 [PMID 1372904, 1415574, 2430951, 2477373, 2490366, 2559024 and 30 more]; ATP1A3 [PMID 1372904, 1415574, 2430951, 2477373, 2490366, 2559024 and 30 more]; ATP1A4 [PMID 1372904, 1415574, 2430951, 2477373, 2490366, 2559024 and 30 more]; ATP1B1 [PMID 1372904, 1415574, 2430951, 2477373, 2490366, 2559024 and 30 more]; ATP1B2 [PMID 1372904, 1415574, 2430951, 2477373, 2490366, 2559024 and 30 more]; ATP1B3 [PMID 1372904, 1415574, 2430951, 2477373, 2490366, 2559024 and 30 more]; CDIPT [PMID 1372904, 2425833, 7537337, 7789985, 8110188, 9407135 and 4 more]; FXYD2 [PMID 2430951, 2477373, 2559024, 2838329, 7537337, 7789985 and 9 more]; MIOX [PMID 1372904, 7537337, 7789985, 12039040, 12133831, 12748858 and 3 more]; NKAIN1; NKAIN2; NKAIN3; NKAIN4; SLC24A2 [PMID 1372904, 1415574, 2490366, 7537337, 7789985, 8063771 and 20 more]; SLC24A3 [PMID 1372904, 1415574, 2490366, 7537337, 7789985, 8063771 and 20 more]; SLC24A4; SLC24A5 [PMID 7537337, 7789985, 18166528, 23010199, 23364476]; SLC8A1; SLC8A2 [PMID 1372904, 1415574, 2484986, 2490366, 7537337, 7789985 and 16 more].
SLC5A3 controls transport of the chemical myo-inositol [PMID 1372904, 7537337, 7789985, 12039040, 12133831, 12748858 and 1 more]; sodium(1+) [PMID 7537337, 7789985].